Target: FAM86B1
Organism: Homo sapiens
Identifier: Q8N7N1
Protein name: Putative protein N-methyltransferase FAM86B1

Regulation collected from pathway and interaction resources:
AR (Androgen receptor) regulates transcription of FAM86B1 [HTRIdb; PMID 20610535]
E2F4 (Transcription factor E2F4) regulates transcription of FAM86B1 [HTRIdb; PMID 17531812]